EC 3.2.1.208: glucosylglycerate hydrolase (BRENDA)

Cereija, T.; Alarico, S.; Empadinhas, N.; Pereira, P. Production, crystallization and structure determination of a mycobacterial glucosylglycerate hydrolase (2017), Acta Crystallogr. Sect. F, 73, 536-540 .
Organisms: Mycolicibacterium hassiacum, Mycolicibacterium hassiacum DSM 44199
Protein: ggh (K5BDL0) [Mycolicibacterium hassiacum, Mycolicibacterium hassiacum DSM 44199]
Crystal structure: structure to 2.0 A resolution. Space group P21, four molecules in the asymmetric unit [Mycolicibacterium hassiacum]
Cloning: expression in Escherichia coli [Mycolicibacterium hassiacum]

Alarico, S.; Empadinhas, N.; da Costa, M. A new bacterial hydrolase specific for the compatible solutes alpha-D-mannopyranosyl-(1->2)-D-glycerate and alpha-D-glucopyranosyl-(1->2)-D-glycerate (2013), Enzyme Microb. Technol., 52, 77-83 .
Organisms: Rubrobacter radiotolerans, Thermus thermophilus
Protein: mgh (Q72K04) [Thermus thermophilus]
Natural substrates and products: 2-O-(alpha-D-glucopyranosyl)-D-glycerate + H2O -> D-glucopyranose + D-glycerate [Thermus thermophilus, Rubrobacter radiotolerans]; 2-O-(alpha-D-mannopyranosyl)-D-glycerate + H2O -> D-mannopyranose + D-glycerate [Thermus thermophilus, Rubrobacter radiotolerans]
Substrates and products: no substrates: mannosylglyceramide, glucosylglycerol, mannosylglucosylglycerate, glucosylglucosylglycerate, 4-nitrophenyl-alpha-D-mannopyranoside and 4-nitrophenyl-alpha-D-glucopyranoside [Thermus thermophilus, Rubrobacter radiotolerans]
KM: 2.62 mM for 2-O-(alpha-D-mannopyranosyl)-D-glycerate (pH 4.5, 70°C) [Thermus thermophilus]; 3.74 mM for 2-O-(alpha-D-glucopyranosyl)-D-glycerate (pH 4.5, 70°C) [Thermus thermophilus]; 4.18 mM for 2-O-(alpha-D-glucopyranosyl)-D-glycerate (pH 4.5, 50°C) [Rubrobacter radiotolerans]; 6.37 mM for 2-O-(alpha-D-mannopyranosyl)-D-glycerate (pH 4.5, 50°C) [Rubrobacter radiotolerans]
Subunits: dimer (2 * 50400, calculated from sequence) [Rubrobacter radiotolerans]; tetramer (4 * 48100, calculated from sequence) [Thermus thermophilus]
Molecular weight: 92900 Da (gel filtration) [Rubrobacter radiotolerans]; 205800 Da (gel filtration) [Thermus thermophilus]
pH optimum: 4.5 [Thermus thermophilus, Rubrobacter radiotolerans]
Temperature optimum: 50 °C [Rubrobacter radiotolerans]; 70 °C [Thermus thermophilus]
Temperature range: 30 °C (no activity below) [Thermus thermophilus, Rubrobacter radiotolerans]
Thermal stability: 70 °C (half-life 16.1 h) [Thermus thermophilus]; 80 °C (half-life 2.5 h) [Thermus thermophilus]; 90 °C (half-life 0.20 h) [Thermus thermophilus]
Names used: MGH [Thermus thermophilus, Rubrobacter radiotolerans]; RradDRAFT 2972 [Rubrobacter radiotolerans]; TT_C0614 [Thermus thermophilus]

Kirsch, F.; Pade, N.; Klähn, S.; Hess, W.; Hagemann, M. The glucosylglycerol-degrading enzyme GghA is involved in acclimation to fluctuating salinities by the cyanobacterium Synechocystis sp. strain PCC 6803 (2017), Microbiology, 163, 1319-1328 .
Organisms: Synechocystis sp. PCC 6803
Protein: slr1670 (P74259)
Substrates and products: 2-O-(alpha-D-glucopyranosyl)-D-glycerate + H2O -> D-glucopyranose + D-glycerate; no substrates: trehalose, maltose, or sucrose
Function: physiological function (a gene deletion strain is unable to adapt the internal glucosylglycerol concentrations in response to changes in external salinities. Cells of the wild-type reduce the internal pool of glucosylglycerol when exposed to gradual and abrupt hypo-osmotic treatments, the internal glucosylglycerol pool of Dslr1670 mutant cells remains unchanged)
Subunits: x * 103000, His-tagged recombinant protein, SDS-PAGE
Cloning: expression in Escherichia coli
Names used: Slr1670

Nobre, A.; Empadinhas, N.; Nobre, M.; Lourenco, E.; Maycock, C.; Ventura, M.; Mingote, A.; da Costa, M. The plant Selaginella moellendorffii possesses enzymes for synthesis and hydrolysis of the compatible solutes mannosylglycerate and glucosylglycerate (2013), Planta, 237, 891-901 .
Organisms: Selaginella moellendorffii
Protein: MGH (D8QTR2)
Substrates and products: 2-O-(alpha-D-glucopyranosyl)-D-glycerate + H2O => D-glucopyranose + D-glycerate; 2-O-(alpha-D-mannopyranosyl)-D-glycerate + H2O => D-mannopyranose + D-glycerate
Metals and ions: Ca2+ (activation by 10 mM cation in decreasing order of efficiency is Mn2+, Ca2+, Mg2+); Mg2+ (activation by 10 mM cation in decreasing order of efficiency is Mn2+, Ca2+, Mg2+); Mn2+ (maximum activity in presence of 10 mM Mn2+. Activation by 10 mM cation in decreasing order of efficiency is Mn2+, Ca2+, Mg2+)
Inhibitors (-): not inhibitory: EDTA
KM: 2.9 mM for 2-O-(alpha-D-glucopyranosyl)-D-glycerate (pH 6.0, 25°C); 5.9 mM for 2-O-(alpha-D-glucopyranosyl)-D-glycerate (pH 6.0, 40°C); 11.8 mM for 2-O-(alpha-D-mannopyranosyl)-D-glycerate (pH 6.0, 40°C); 21.4 mM for 2-O-(alpha-D-mannopyranosyl)-D-glycerate (pH 6.0, 25°C)
Subunits: monomer (1 * 54500, calculated from sequence)
Molecular weight: 55300 Da (gel filtration)
pH optimum: 6-6.5
Temperature optimum: 40 °C
Temperature range: 20-60 °C
Storage: 0°C, stable for more than 2 months, stable upon freeze/Thawing
Cloning: expression in Escherichia coli
Names used: SELMODRAFT_437793

Alarico, S.; Costa, M.; Sousa, M.; Maranha, A.; Lourenco, E.; Faria, T.; Ventura, M.; Empadinhas, N. Mycobacterium hassiacum recovers from nitrogen starvation with up-regulation of a novel glucosylglycerate hydrolase and depletion of the accumulated glucosylglycerate (2014), Sci. Rep., 4, 6766 .
Organisms: Mycolicibacterium hassiacum, Mycolicibacterium hassiacum DSM 44199
Protein: ggh (K5BDL0) [Mycolicibacterium hassiacum, Mycolicibacterium hassiacum DSM 44199]
Substrates and products: 2-O-(alpha-D-glucopyranosyl)-D-glycerate + H2O -> D-glucopyranose + D-glycerate [Mycolicibacterium hassiacum, Mycolicibacterium hassiacum DSM 44199]
Metals and ions: Mg2+ (5 mM, 111% of initial activity) [Mycolicibacterium hassiacum]
Expression: up-regulated (pronounced up-regulation of GgH mRNA in response to the nitrogen depletion) [Mycolicibacterium hassiacum]
Subunits: x * 50800, calculated from sequence [Mycolicibacterium hassiacum]
pH optimum: 5.8 (sodium phosphate buffer) [Mycolicibacterium hassiacum]
Temperature optimum: 42 °C [Mycolicibacterium hassiacum]
Temperature range: 25 °C (nearly undetectable activity below) [Mycolicibacterium hassiacum]
pI: 6.1 (calculated from sequence) [Mycolicibacterium hassiacum]
Names used: C731_0006 [Mycolicibacterium hassiacum]; GGH [Mycolicibacterium hassiacum]